Reaction: estrone 3-O-(beta-D-glucuronate) (MNXM1104134) [side 1] = estrone 3-O-(beta-D-glucuronate) (MNXM1104134) [side 2]
Mass and charge balanced. Transport between compartments.
Compounds:
- estrone 3-O-(beta-D-glucuronate) (MNXM1104134; chebi:136634), C24H29O8, charge -1, SMILES C[C@]12CC[C@@H]3C4=C(C=C(O[C@@H]5O[C@H](C(=O)[O-])[C@@H](O)[C@H](O)[C@H]5O)C=C4)CC[C@H]3[C@@H]1CCC2=O

The same reaction in each source database:
- BiGG: Estrone 3-glucosiduronic acid [endoplasmic reticulum] = Estrone 3-glucosiduronic acid [cytosol]
- BiGG: Estrone 3-glucosiduronic acid [model boundary] = Estrone 3-glucosiduronic acid [extracellular]
- VMH: estrone 3-glucosiduronic acid [extracellular] => estrone 3-glucosiduronic acid [periplasm]
- VMH: estrone 3-glucosiduronic acid [cytosol] => estrone 3-glucosiduronic acid [endoplasmic reticulum]
- VMH: estrone 3-glucosiduronic acid [extracellular] => estrone 3-glucosiduronic acid [cytosol]

Names: Glucuronidated compound transport; Estrone glucuronide exchange

Source identifiers: BiGG ESTRONEGLCtr, BiGG EX_estroneglc_e, VMH ESTRONEGLCtex, VMH ESTRONEGLCtr, VMH ESTRONEup
MetaNetX MNXR97960
